# 9-1-1-APE1 complex

Organism: Homo sapiens
Source: CORUM
Cell line: HEK293T cells
Purification: anti bait coimmunoprecipitation; pull down
Reference: PMID 17426133

The 9-1-1 complex specifically stimulates the endonuclease activity of APEX1 for DNA repair.

Subunits (4):
- HUS1 (HUS1 checkpoint clamp component): Checkpoint protein HUS1
- RAD9A (RAD9 checkpoint clamp component A): Cell cycle checkpoint control protein RAD9A
- RAD1 (RAD1 checkpoint DNA exonuclease): Cell cycle checkpoint protein RAD1
- APEX1 (apurinic/apyrimidinic endodeoxyribonuclease 1): DNA repair nuclease/redox regulator APEX1

Synonyms: APE1-HUS1-RAD1A-RAD9 complex
Functions: cell cycle checkpoint signaling; nucleus; DNA repair; base-excision repair; DNA damage response
